Candidate Homo sapiens genes, from OCR of the figure and alias matching: MIF, CD74, CXCR4, HMGB1, TLR4

Caption: HMGB1 signaling pathway in PAR4-induced bladder pain
Paper: Urothelial Oxidative Stress and ERK Activation Mediate HMGB1-Induced Bladder Pain. Shaojing Ye, et al. Cells. 2023 May;12(10). PMC10217556, F1
Pathway figure: Urothelial Oxidative Stress and ERK Activation Mediate HMGB1-Induced Bladder Pain
